lupeol synthase 1
KEGG ortholog K15816
Symbol: LUP1
EC: 4.2.1.128, 5.4.99.41

## Reactions catalysed
  (S)-2,3-Epoxysqualene <=> Lupeol (R06466)
  Lupan-3beta,20-diol <=> (S)-2,3-Epoxysqualene + H2O (R09743)

## Pathways
  Sesquiterpenoid and triterpenoid biosynthesis (map00909)
  Biosynthesis of secondary metabolites (map01110)

## Functional classification
  Enzymes > 4. Lyases > 4.2  Carbon-oxygen lyases > 4.2.1  Hydro-lyases > 4.2.1.128  lupan-3beta,20-diol synthase
  Enzymes > 5. Isomerases > 5.4  Intramolecular transferases > 5.4.99  Transferring other groups > 5.4.99.41  lupeol synthase

## Genes in model organisms
  Arabidopsis thaliana (thale cress): LUP1

## Cross-references
  RN: R06466 R09743
  GO: 0042299

## References
  Herrera JB et al. Cloning and characterization of the Arabidopsis thaliana lupeol synthase gene. Phytochemistry 49:1905-11 (1998) PMID:9883589
  Husselstein-Muller T et al. Molecular cloning and expression in yeast of 2,3-oxidosqualene-triterpenoid cyclases from Arabidopsis thaliana. Plant Mol Biol 45:75-92 (2001) doi:10.1023/A:1006476123930
